# Piroxicam
KEGG drug group DG00752

Class
Anti-inflammatory
DG01504  Nonsteroidal anti-inflammatory drug (NSAID)
DG01910  Anti-inflammatory drug, oxicams
Metabolizing enzyme substrate
DG01642  CYP2C9 substrate

Members
D00127  Piroxicam (JP19/USP/INN)  <US>
D05511  Piroxicam betadex (USAN)
D05512  Piroxicam cinnamate (USAN)
D05513  Piroxicam olamine (USAN)

Comment
ATC code: M01AC01 M02AA07 S01BC06
